SLC6A2: pathway-derived functional interactions
Reactome functional interaction network. Organism: Homo sapiens.

- SLC6A2 is acted on by [expression control] JUN, POU2F1.